Type: protein
Organism: Homo sapiens

Curated causal relations that act on it:
GRK2 (G protein-coupled receptor kinase 2) down-regulates the activity of [this protein] by phosphorylation at Ser124 (EVAEEAQsGGD).
  Evidence (PMID 10852916; in vitro): GRK-mediated phosphorylation inhibits synuclein's interaction with both phospholipids and PLD2. Mutation of Ser124 dramatically inhibits γ-synuclein phosphorylation by GRK2

TBX5 (T-box transcription factor TBX5) represses the expression of [this protein] by transcriptional regulation (indirect).
  Evidence (PMID 20802524; Homo sapiens): TBX5 suppressed tumor cell proliferation and metastasis through the upregulation of cyclin-dependent kinase inhibitor 2A, metastasis suppressor 1 and downregulation of synuclein gamma and metastasis-associated protein 1 family member 2.

Regulated entity: SNCG
Identifier: O76070
Protein name: Gamma-synuclein